Dehydrocycloguanandin
KEGG compound C10055

## Properties
  Formula: C18H14O4
  Exact mass: 294.0892
  Mol weight: 294.30

## Classification
  Lipids > PK  Polyketides > PK13 Aromatic polyketides > PK1306 Dibenzofurans, griseofulvins, dibenzopyrans and xanthones
  Phytochemical compounds > Polyketides > Pyrones > Xanthenes

## Cross-references
  CAS: 17623-63-1
  PubChem: 12241
  ChEBI: 4360
  KNApSAcK: C00002945
  NIKKAJI: J167.427G
